MNXR199839: reaction in the MetaNetX namespace

Reaction: diphosphate + ADP-D-glycero-alpha-D-galacto-heptose = D-glycero-alpha-D-galacto-heptose 1-phosphate + H(+) + ATP
Mass and charge balanced.
Compounds:
- diphosphate (MNXM11; chebi:33019), HO7P2, charge -3, SMILES [H]OP(=O)([O-])OP(=O)([O-])[O-]
- ADP-D-glycero-alpha-D-galacto-heptose (MNXM1559741; metacycM:CPD-25595), C17H25N5O16P2, charge -2, SMILES NC1=C2N=CN([C@@H]3O[C@H](COP(=O)([O-])OP(=O)([O-])O[C@H]4O[C@H]([C@H](O)CO)[C@H](O)[C@H](O)[C@H]4O)[C@@H](O)[C@H]3O)C2=NC=N1
- D-glycero-alpha-D-galacto-heptose 1-phosphate (MNXM1559742; metacycM:CPD-25596), C7H13O10P, charge -2, SMILES O=P([O-])([O-])O[C@H]1O[C@H]([C@H](O)CO)[C@H](O)[C@H](O)[C@H]1O
- H(+) (MNXM1; mnx:PROTON), H, charge 1, SMILES [H+]
- ATP (MNXM3; chebi:30616), C10H12N5O13P3, charge -4, SMILES NC1=NC=NC2=C1N=CN2[C@@H]1O[C@H](COP(=O)([O-])OP(=O)([O-])OP(=O)([O-])[O-])[C@@H](O)[C@H]1O

The same reaction in each source database:
- MetaCyc RXN-23151: D-glycero-alpha-D-galacto-heptose 1-phosphate + ATP + H+ => ADP-D-glycero-alpha-D-galacto-heptose + diphosphate
